Casini2022 - Methanothermobacter marburgensis Marburg (BioModels MODEL2211290003): Citrate Cycle (TCA)
Organism: Methanothermobacter marburgensis str. Marburg
2 reactions and 6 genes.

1. SucCD: Succinate--CoA ligase ADP-forming (SUCOAS), EC 6.2.1.5
   ATP + Coenzyme A, CoA-SH + Succinate => ADP + Phosphate + Succinyl-CoA  (cytosol)
   Genes: ISG34_07010 and ISG34_04700
   KEGG R00405

2. Kor: 2-oxoglutarate synthase (OOR3r), EC 1.2.7.3
   CO2 + Succinyl-CoA + reduced ferredoxin + Intracellular proton, H+_c <=> 2-Oxoglutarate + Coenzyme A, CoA-SH + oxidized ferredoxin  (cytosol)
   Genes: ISG34_06995 and ISG34_07000 and ISG34_06990 and ISG34_07005
   KEGG R01197